Operon: udp
Species: Escherichia coli K-12 MG1655
Database: RegulonDB 14.5
Location: 4016431-4017192, forward strand
Promoter sequences: the transcription start is the capital letter

Genes in order:
1. udp (b3831): uridine phosphorylase

Transcription units:
- udp, from promoter udpP (sigma70), start -40 from udp, sequence atttgcgtcatggtgatgagtatcacgaaaaaatgttaaacccttcggtaaagtgtctttTtgcttcttctgactaaaccg; activated by CRP-cyclic-AMP; repressed by CytR, CRP-cyclic-AMP. Unrated evidence, PMID 8626289, 9155036, 8736525, 20000490, 2170326, 1962841, 8969182, 9466254, 1649947, 1327747, 10347150, 12391883, 10766824.
